Regulon: Znr regulon
Organism: Corynebacterium glutamicum ATCC 13032
Source: RegPrecise 3
Regulator type: Transcription factor
Regulation mode: repressor
Size: 2 genes in 1 operons
Method: comparative genomics reconstruction; positions are relative to the first gene's start codon
Biological process: Zinc homeostasis
Effector: Zinc ion, (Zn2+)
Regulator family: ArsR
Regulator locus tag: cg2500
Regulog: Znr - Corynebacteriaceae

Regulated operons:
- znr-zur. Site: AATAGCAAGCGTGCTAGA at -57 (score 5). Genes: znr (cg2500): Zinc homeostasis transcriptional regulator Znr, ArsR family; zur (cg2502): Zinc homeostasis transcriptional regulator Zur, Fur family.
